IMPA2 (inositol(myo)-1(or 4)-monophosphatase 2)
Signalling relations curated in SPIKE. Organism: Homo sapiens.

- Interacts with: HERPUD1 (IP) [PMID 16713569]